biotin synthase (EC 2.8.1.6): catalytic mechanism

Biotin synthase (BioB) is a member of the radical-SAM superfamily. It catalyses the insertion of an S atom between the C6 and C9 carbon atoms of dethiobiotin (DTB). BioB contains [4Fe-4S] clusters involved in the reduction and cleavage of S-adenosyl-L-methionine (AdoMet), generating methionine and a primary 5'-deoxyadenosyl radical responsible for dethiobiotin H-abstraction. i.e. BioB is involved in the activation of AdoMet in the biotin synthesis pathway and the incorporation of S atoms into DTB. An oxygen sensitive Fe/S cluster is bound to each polypeptide chain and is chelated by three catalytic Cys residues. The cluster provides electrons for AdoMet cleavage and can adopt both +1 and +2 redox states.
Reference protein: Biotin synthase, bioB (P12996) of Escherichia coli (strain K12)
Reaction: thiol group (CHEBI:29917) + 2 S-adenosyl-L-methionine zwitterion (CHEBI:59789) + dethiobiotin(1-) (CHEBI:57861) + 2 di-mu-sulfido-diiron(1+) (CHEBI:33738) => H group (CHEBI:64428) + 2 5'-deoxyadenosine (CHEBI:17319) + 2 L-methionine zwitterion (CHEBI:57844) + biotinate (CHEBI:57586) + 2 di-mu-sulfido-diiron(2+) (CHEBI:33737)

Catalytic residues:
- Cys53 (Cys53 in PDB 1r30 chain A, CATH 3.20.20.70): electrostatic stabiliser, metal ligand
- Cys128 (Cys128 in PDB 1r30 chain A, CATH 3.20.20.70): metal ligand
- Cys188 (Cys188 in PDB 1r30 chain A, CATH 3.20.20.70): metal ligand
- Cys97 (Cys97 in PDB 1r30 chain A, CATH 3.20.20.70): metal ligand
- Cys57 (Cys57 in PDB 1r30 chain A, CATH 3.20.20.70): electrostatic stabiliser, metal ligand
- Cys60 (Cys60 in PDB 1r30 chain A, CATH 3.20.20.70): electrostatic stabiliser, metal ligand
- Arg260 (Arg260 in PDB 1r30 chain A, CATH 3.20.20.70): alter redox potential, electrostatic stabiliser

Mechanism proposal 1 (rating 3 of 3): Formation of biotin from dethiobiotin (DTB) requires the abstraction of 2 hydrogen atoms from the DTB C6 and C9 carbons. This is carried out by the product of AdoMet reduction, the 5'-deoxyadenosyl radical. Two hydrogen atoms are selectively removed from the C9 methyl and C6 methylene positions of DTB. Radicals of C6 and C9 can then react with sulpur atoms , leading to C-S bond formations at these positions. [4Fe-4S] clusters of +1 oxidation state are required for this process. Since the Fe/S clusters are essential for catalysis, the 3 cluster-chelating Cys residues (Cys 53, Cys 57 and Cys 60) also have a catalytic effect, and are arranged in a conserved C-X3-C-X2-C cysteine triad motif. A fourth cluster ligand, Arg 260 is also essential for catalysis. The +1 iron-sulphur cluster injects one electron into the AdoMet bound in its close proximity. The resulting, unstable suphuranyl radical breaks down into methionine and the 5'-deoxyadenosyl radical. This subsequently abstracts a hydrogen from a specific carbon atom of a glycine residue in the polypeptide chain.
Step 1. 
References: Role of the [2Fe−2S] Cluster in RecombinantEscherichia coliBiotin Synthase† (PMID:14967042); Crystal Structure of Biotin Synthase, an S-Adenosylmethionine-Dependent Radical Enzyme (PMID:14704425); Reductive Cleavage ofS-Adenosylmethionine by Biotin Synthase fromEscherichia coli (PMID:11834738); The iron-sulfur center of biotin synthase: site-directed mutants (PMID:11862544); Structural insights into radical generation by the radical SAM superfamily. (PMID:21370834); doi:10.1021/bi00178a020; Biotin synthase mechanism: mutagenesis of the YNHNLD conserved motif. (PMID:17014080); Reduction of the [2Fe-2S] cluster accompanies formation of the intermediate 9-mercaptodethiobiotin in Escherichia coli biotin synthase. (PMID:21859080); Biotin synthase mechanism: an overview. (PMID:16042606); doi:10.1007/s002849900470
